A compound

Properties
- Formula: C19H15ClO
- Exact mass: 294.0811
- Mol weight: 294.77

The compound described above: TRAM-3
KEGG compound C13785
Also called: (2-Chlorophenyl)diphenylmethanol

Cross-references
- PubChem: 854030
- ChEBI: 34989
- J-GLOBAL: J23.863E
